Organism: Yersinia pseudotuberculosis serotype I (strain IP32953)

Sub-pathway: GMP from guanine
Step 1 of 1: Xanthine-guanine phosphoribosyltransferase, gene gpt (YPTB0901), UniProt Q66DZ2, EC 2.4.2.-, 2.4.2.22
  guanine + 5-phospho-alpha-D-ribose 1-diphosphate => GMP + diphosphate [RHEA:25424]
  xanthine + 5-phospho-alpha-D-ribose 1-diphosphate => XMP + diphosphate [RHEA:10800]
  hypoxanthine + 5-phospho-alpha-D-ribose 1-diphosphate => IMP + diphosphate [RHEA:17973]
  Cofactors: Mg(2+)
  Location: Cell inner membrane; Peripheral membrane protein
  Function: Purine salvage pathway enzyme that catalyzes the transfer of the ribosyl-5-phosphate group from 5-phospho-alpha-D-ribose 1-diphosphate (PRPP) to the N9 position of the 6-oxopurines guanine and xanthine to form the corresponding ribonucleotides GMP (guanosine 5'-monophosphate) and XMP (xanthosine 5'-monophosphate), with the release of PPi. To a lesser extent, also acts on hypoxanthine.
  Evidence for the pathway: by sequence model

Pathway: GMP biosynthesis via salvage pathway (purine metabolism) in Yersinia pseudotuberculosis serotype I (strain IP32953).
